One subsystem of OptFlux repository model iCM925, a genome-scale metabolic model of an organism that the file does not name: 1 reaction and 2 genes.

1. PTA
   accoa + pi ⇌ actp + coa  (cytoplasm)
   Genes: Cbei_3402 or Cbei_1164

Subsystem: Propanoate metabolism /// Pyruvate metabolism /// Taurine and hypotaurine metabolism